Organism: Mus musculus (Mouse)

Sub-pathway: FMN from riboflavin (ATP route)
Step 1 of 1: Riboflavin kinase, gene Rfk, UniProt Q8CFV9, EC 2.7.1.26
  riboflavin + ATP => FMN + ADP + H(+) [RHEA:14357]
  Cofactors: Zn(2+), Mg(2+)
  Location: Cytoplasm
  Evidence for the pathway: by similarity

Pathway: FMN biosynthesis (cofactor biosynthesis) in Mus musculus (Mouse).
